1 reaction in ModelSEED biochemistry, ordered through shared intermediates.

1. RXN-11035.c (rxn21329): NAD + (R,S)-2,3-butanediol <=> NADH + H+ + (R)-Acetoin. EC 1.1.1.4; dG'0 2.3 +/- 0.9 kcal/mol (openTECR)

The MetaCyc pathway above is meso-butanediol biosynthesis I.
Classes: Butanediol Biosynthesis; Fermentation to Alcohols; ; Generation of Precursor Metabolite and Energy
Contained in: superpathway of 2,3-butanediol biosynthesis